2-hexenal
Homo sapiens, Comparative Toxicogenomics Database, MeSH C051750

2-hexenal results in increased expression of mRNA:
- AKR1C2, CYP1A1, HMOX1, MAFF (PMID 20491607)

Interactions in context:
- AKR1B1 protein affects the reduction of 2-hexenal (PMID 11306073)
- AKR1B1 protein results in increased reduction of 2-hexenal (PMID 21329684, 9890881)
- AKR1B1 protein results in increased reduction of 2-hexenal metabolite (PMID 21329684)
- AKR1B10 protein results in increased reduction of 2-hexenal (PMID 21329684)
- AKR1B10 protein results in increased reduction of 2-hexenal metabolite (PMID 21329684)
- ALDH3A1 protein affects the metabolism of 2-hexenal (PMID 11306050)
- ALDH3A1 protein results in decreased susceptibility to 2-hexenal (PMID 11306050)
- 2-hexenal binds to and results in decreased activity of GSTP1 protein (PMID 9463521)
